Pituitary
Organism: Homo sapiens
Source: UniProt tissue, tissue

Members (61):
- ADM2, ADRA1A, ASIC3, BEX1, BEX2, CALCB, CGB1, CGB2, CRHR1, DDX25, DENND1B, DNAH6, DRD4, ERBB4, FAM237A, FTO, GHSR, GNRHR, GPHB5, GPR50, GSC2, HCAR1, IFT122, IL17RD, ILDR2, KCNK1, KISS1R, KLK6, MACF1, MYO15A, NDFIP1, NUDT7, NWD1, P2RY12, PCSK6, PDE11A, PEX5L, PNPLA6, PORCN, PTPRN, PTTG2, QRFP, QRFPR, RWDD3, RXFP3, SKIC3, SLC25A14, SLC39A6, SLC39A9, SLC51A
- SLC51B, SSTR3, SSTR4, SYT17, TAAR1, TBL1XR1, TEKT2, TLN1, UBR5, UCN, ZNF423